MNXR167272: reaction in the MetaNetX namespace

Reaction: phosphonate (MNXM1094019) + CO2 (MNXM13) + H(+) (MNXM1) + succinate (MNXM25) = 2-oxoglutarate (MNXM1368744) + dioxidophosphate (MNXM1371846) + H2O2 (MNXM732620)
Mass and charge balanced.
Compounds:
- phosphonate (MNXM1094019; chebi:16215), HO3P, charge -2, SMILES [H]P(=O)([O-])[O-]
- CO2 (MNXM13; chebi:16526), CO2, charge 0, SMILES O=C=O
- H(+) (MNXM1; mnx:PROTON), H, charge 1, SMILES [H+]
- succinate (MNXM25; chebi:30031), C4H4O4, charge -2, SMILES O=C([O-])CCC(=O)[O-]
- 2-oxoglutarate (MNXM1368744; chebi:16810), C5H4O5, charge -2, SMILES O=C([O-])CCC(=O)C(=O)[O-]
- dioxidophosphate (MNXM1371846; chebi:44951), O2P, charge -1, SMILES O=P[O-]
- H2O2 (MNXM732620; chebi:16240), H2O2, charge 0, SMILES [H]OO[H]

The same reaction in each source database:
- Rhea 37127: dioxidophosphate + 2-oxoglutarate + H2O2 = phosphonate + succinate + CO2 + H(+)
